Possible Homo sapiens genes, matched automatically to the figure's text: RHOA, NRP1, RAC1

Caption: Proposed mechanism of signaling crosstalk between Sema3A-Nrp1 and HR pathways. Results of stimuli by histamine and high extracellular Ca2+ are reflected in the possible mechanisms for kCer regulation of cell migration and differentiation. HR, histamine receptor; Nrp1, neuropilin1; DG, diacylglycerol. Black arrows, activations via histamine; broken-lined red arrows, activations by kCer; thick-lined red arrows, activations by high Ca2+; , suppression via histamine.
Paper: Konjac Ceramide (kCer)-Mediated Signal Transduction of the Sema3A Pathway Promotes HaCaT Keratinocyte Differentiation. Seigo Usuki, et al. Biology (Basel). 2022 Jan;11(1):121. PMC8772740, F6
Pathway figure: Konjac Ceramide (kCer)-Mediated Signal Transduction of the Sema3A Pathway Promotes HaCaT Keratinocyte Differentiation
